Reaction: H(+) [side 1] + ADP [side 1] + Fe-siderophores [side 1] + phosphate [side 1] = ATP [side 1] + Fe-siderophores [side 2] + H2O [side 1]
Mass and charge balanced. Transport between compartments.
Compounds:
- H(+) (MNXM1; mnx:PROTON), H, charge 1, SMILES [H+]
- ADP (MNXM40333; chebi:456216), C10H12N5O10P2, charge -3, SMILES NC1=NC=NC2=C1N=CN2[C@@H]1O[C@H](COP(=O)([O-])OP(=O)([O-])[O-])[C@@H](O)[C@H]1O
- Fe-siderophores (MNXM512016; seedM:cpd27062), Fe*, charge 3, SMILES [*][Fe+3]
- phosphate (MNXM9; chebi:43474), HO4P, charge -2, SMILES [H]OP(=O)([O-])[O-]
- ATP (MNXM3; chebi:30616), C10H12N5O13P3, charge -4, SMILES NC1=NC=NC2=C1N=CN2[C@@H]1O[C@H](COP(=O)([O-])OP(=O)([O-])OP(=O)([O-])[O-])[C@@H](O)[C@H]1O
- H2O (WATER; mnx:WATER), H2O, charge 0, SMILES [H]O[H]

The same reaction in each source database:
- ModelSEED: H2O [inside] + ATP [inside] + Fe-siderophores [outside] = ADP [inside] + Phosphate [inside] + H+ [inside] + Fe-siderophores [inside]

Names: 3.6.3.34-RXN.ce; ATP phosphohydrolase (iron-chelate-importing); iron-chelate-transporting ATPase
EC numbers: 3.6.3.34 (Transferred entry: 7.2.2.16)
Source identifiers: ModelSEED rxn18677
MetaNetX MNXR174984
